ModelSEED biochemistry: compounds

Pancuronium (cpd04721): formula C35H60N2O4, charge 2, mass 572.0; SMILES CC(=O)O[C@H]1C[C@@H]2CC[C@@H]3[C@H](CC[C@@]4(C)[C@H]3C[C@H]([N+]3(C)CCCCC3)[C@@H]4OC(C)=O)[C@@]2(C)C[C@@H]1[N+]1(C)CCCCC1; InChIKey GVEAYVLWDAFXET-XGHATYIMSA-N; KEGG C07551
Aldrin (cpd04722): formula C12H8Cl6, charge 0, mass 362.0; SMILES ClC1=C(Cl)[C@@]2(Cl)[C@H]3[C@H]([C@H]4C=C[C@H]3C4)[C@@]1(Cl)C2(Cl)Cl; InChIKey QBYJBZPUGVGKQQ-VFBQXPTHSA-N; KEGG C07552
Vecuronium (cpd04723): formula C34H58N2O4, charge 2, mass 558.0; SMILES CC(=O)O[C@H]1C[C@@H]2CC[C@@H]3[C@H](CC[C@@]4(C)[C@H]3C[C@H]([N+]3(C)CCCCC3)[C@@H]4OC(C)=O)[C@@]2(C)C[C@@H]1[NH+]1CCCCC1; InChIKey BGSZAXLLHYERSY-XQIGCQGXSA-O; KEGG C07553
Pipecuronium (cpd04724): formula C35H62N4O4, charge 2, mass 602.0; SMILES CC(=O)O[C@H]1C[C@@H]2CC[C@@H]3[C@H](CC[C@@]4(C)[C@H]3C[C@H](N3CC[N+](C)(C)CC3)[C@@H]4OC(C)=O)[C@@]2(C)C[C@@H]1N1CC[N+](C)(C)CC1; InChIKey OWWLUIWOFHMHOQ-XGHATYIMSA-N; KEGG C07554
p-Nitroanisole (cpd04725): formula C7H7NO3, charge 0, mass 153.0; SMILES COc1ccc([N+](=O)[O-])cc1; InChIKey BNUHAJGCKIQFGE-UHFFFAOYSA-N; synonyms 4-Nitroanisole; 4-methoxynitrobenzene; 4-nitroanisole; 4-nitrophenyl methyl ether; p-methoxynitrobenzene; KEGG C07555; MetaCyc CPD-17561
Rocuronium (cpd04726): formula C32H54N2O4, charge 2, mass 530.0; SMILES C=CC[N+]1([C@H]2C[C@H]3[C@@H]4CC[C@H]5C[C@H](O)[C@@H]([NH+]6CCOCC6)C[C@]5(C)[C@H]4CC[C@]3(C)[C@H]2OC(C)=O)CCCC1; InChIKey YXRDKMPIGHSVRX-OOJCLDBCSA-O; KEGG C07556
TCDD (cpd04727): formula C12H4Cl4O2, charge 0, mass 320.0; SMILES Clc1cc2c(cc1Cl)Oc1cc(Cl)c(Cl)cc1O2; InChIKey HGUFODBRKLSHSI-UHFFFAOYSA-N; synonyms 2,3,7,8-Tetrachlorodibenzo-p-dioxin; 2,3,7,8-Tetrachlorodibenzodioxin; PCDD 48; Tetrachlorodibenzodioxin; KEGG C07557
Methitural (cpd04728): formula C12H20N2O2S2, charge 0, mass 288.0; SMILES CCCC(C)C1(CCSC)C(=O)NC(=S)NC1=O; InChIKey KEMCRVSPPRNENL-UHFFFAOYSA-N; KEGG C07558
Chlorphentermine (cpd04729): formula C10H15ClN, charge 1, mass 184.0; SMILES CC(C)([NH3+])Cc1ccc(Cl)cc1; InChIKey ZCKAMNXUHHNZLN-UHFFFAOYSA-O; KEGG C07559
Methaqualone (cpd04730): formula C16H14N2O, charge 0, mass 250.0; SMILES Cc1ccccc1-n1c(C)nc2ccccc2c1=O; InChIKey JEYCTXHKTXCGPB-UHFFFAOYSA-N; KEGG C07560
Ropinirole (cpd04732): formula C16H25N2O, charge 1, mass 261.0; SMILES CCC[NH+](CCC)CCc1cccc2[nH]c(O)cc12; InChIKey FBYFJOVKHROJSY-UHFFFAOYSA-O; KEGG C07564
Acetanilide (cpd04733): formula C8H9NO, charge 0, mass 135.0; reaction: Acetyl-CoA + Aniline <=> CoA + Acetanilide (rxn14131)
Pimozide (cpd04734): formula C28H30F2N3O, charge 1, mass 461.0; SMILES O=c1[nH]c2ccccc2n1C1CC[NH+](CCCC(c2ccc(F)cc2)c2ccc(F)cc2)CC1; InChIKey YVUQSNJEYSNKRX-UHFFFAOYSA-O; KEGG C07566
Sertindole (cpd04735): formula C24H27ClFN4O, charge 1, mass 440.0; SMILES O=C1NCCN1CC[NH+]1CCC(c2cn(-c3ccc(F)cc3)c3ccc(Cl)cc23)CC1; InChIKey GZKLJWGUPQBVJQ-UHFFFAOYSA-O; KEGG C07567
Ziprasidone (cpd04736): formula C21H22ClN4OS, charge 1, mass 412.0; SMILES Oc1cc2cc(CC[NH+]3CCN(c4nsc5ccccc45)CC3)c(Cl)cc2[nH]1; InChIKey CARRCRVKWDEWCD-UHFFFAOYSA-O; KEGG C07568
Propylthiouracil (cpd04737): formula C7H10N2OS, charge 0, mass 170.0; SMILES CCCc1cc(=O)[nH]c(=S)[nH]1; InChIKey KNAHARQHSZJURB-UHFFFAOYSA-N; synonyms Procasil; Propacil; Propycil; Prothiucil; Prothiurone; Prothycil; Prothyran; Protiural; KEGG C07569; MetaCyc CPD-11429
Mirtazapine (cpd04738): formula C17H19N3, charge 0, mass 265.0; SMILES CN1CCN2c3ncccc3Cc3ccccc3C2C1; InChIKey RONZAEMNMFQXRA-UHFFFAOYSA-N; synonyms 2-methyl-1,2,3,4,10,14b-hexahydropyrazino[2,1-a]pyrido[2,3-c][2]benzazepine; Remeron; KEGG C07570; MetaCyc CPD-20632
Fluvoxamine (cpd04739): formula C15H22F3N2O2, charge 1, mass 319.0; SMILES COCCCC/C(=N\OCC[NH3+])c1ccc(C(F)(F)F)cc1; InChIKey CJOFXWAVKWHTFT-XSFVSMFZSA-O; KEGG C07571; MetaCyc CPD-20520
Prontosil (cpd04741): formula C12H13N5O2S, charge 0, mass 291.0; SMILES Nc1ccc(/N=N/c2ccc(S(N)(=O)=O)cc2)c(N)c1; InChIKey ABBQGOCHXSPKHJ-WUKNDPDISA-N; synonyms Prontosil rubrum; Sulfamidochrysoidine; KEGG C07573
Tartrazine (cpd04742): formula C16H8N4O9S2, charge -4, mass 465.0; SMILES O=C([O-])C1=NN(c2ccc(S(=O)(=O)[O-])cc2)C(=O)/C1=N\[N-]c1ccc(S(=O)(=O)[O-])cc1; InChIKey LJBGRBQJPZVCBQ-UHFFFAOYSA-J; synonyms Acid Yellow 23; FD  C Yellow no. 5; FD &amp, C Yellow no. 5; Food yellow No.4; KEGG C07574; MetaCyc CPD-10425
Phencyclidine (cpd04743): formula C17H26N, charge 1, mass 243.0; SMILES c1ccc(C2([NH+]3CCCCC3)CCCCC2)cc1; InChIKey JTJMJGYZQZDUJJ-UHFFFAOYSA-O; KEGG C07575
3,4-Methylenedioxymethamphetamine (cpd04745): formula C11H16NO2, charge 1, mass 194.0; SMILES C[NH2+]C(C)Cc1ccc2c(c1)OCO2; InChIKey SHXWCVYOXRDMCX-UHFFFAOYSA-O; synonyms MDMA; N-Methyl-3,4-methylenedioxyamphetamine; ecstasy; KEGG C07577; MetaCyc CPD-21979
Cannabidiol (cpd04746): formula C21H30O2, charge 0, mass 314.0; SMILES C=C(C)[C@H]1CCC(C)=C[C@H]1c1c(O)cc(CCCCC)cc1O; InChIKey QHMBSVQNZZTUGM-QZTJIDSGSA-N; synonyms 2-(3-methyl-6-prop-1-en-2-yl-1-cyclohex-2-enyl)-5-pentyl-benzene-1,3-diol; CBD; KEGG C07578; MetaCyc CPD-7173; reaction: H+ + Cannabidiolic acid => CO2 + Cannabidiol (rxn24483)
Cannabinol (cpd04747): formula C21H26O2, charge 0, mass 310.0; SMILES CCCCCc1cc(O)c2c(c1)OC(C)(C)c1ccc(C)cc1-2; InChIKey VBGLYOIFKLUMQG-UHFFFAOYSA-N; synonyms CBN; KEGG C07580; MetaCyc CPD-25511; reaction: H+ + cannabinolate => CO2 + Cannabinol (rxn60040)
Pteridine (cpd04748): formula C6H4N4, charge 0, mass 132.0; SMILES c1cnc2ncncc2n1; InChIKey CPNGPNLZQNNVQM-UHFFFAOYSA-N; KEGG C07581; MetaCyc CPD-15307
Phenindione (cpd04750): formula C15H9O2, charge -1, mass 222.0; SMILES O=C1c2ccccc2C(=O)[C-]1c1ccccc1; InChIKey UQHSNYDGEQJACR-UHFFFAOYSA-N; synonyms 2-Phenyl-1,3-indandione; KEGG C07584
Fenofibrate (cpd04752): formula C20H21ClO4, charge 0, mass 360.0; SMILES CC(C)OC(=O)C(C)(C)Oc1ccc(C(=O)c2ccc(Cl)cc2)cc1; InChIKey YMTINGFKWWXKFG-UHFFFAOYSA-N; KEGG C07586
Salicylurate (cpd04753): formula C9H8NO4, charge -1, mass 194.0; SMILES O=C([O-])CNC(=O)c1ccccc1O; InChIKey ONJSZLXSECQROL-UHFFFAOYSA-M; synonyms N-(2-Hydroxybenzoyl)-glycine; Salicyluric acid; KEGG C07588
Celecoxib (cpd04754): formula C17H14F3N3O2S, charge 0, mass 381.0; SMILES Cc1ccc(-c2cc(C(F)(F)F)nn2-c2ccc(S(N)(=O)=O)cc2)cc1; InChIKey RZEKVGVHFLEQIL-UHFFFAOYSA-N; synonyms 4-[5-(4-methylphenyl)-3-(trifluoromethyl)-1H-pyrazol-1-yl]benzenesulfonamide; Celebrex; celecoxibum; p-(5-p-Tolyl-3-(trifluoromethyl)pyrazol-1-yl)benzenesulfonamide; KEGG C07589; MetaCyc CPD-25140
Rofecoxib (cpd04755): formula C17H14O4S, charge 0, mass 314.0; SMILES CS(=O)(=O)c1ccc(C2=C(c3ccccc3)C(=O)OC2)cc1; InChIKey RZJQGNCSTQAWON-UHFFFAOYSA-N; synonyms 3-phenyl-4-[4-(methylsulfonyl)phenyl]-2(5H)-furanone; 4-[4-(methylsulfonyl)phenyl]-3-phenyl-2(5H)-furanone; 4-[4-(methylsulfonyl)phenyl]-3-phenylfuran-2(5H)-one; Ceoxx; Vioxx; rofecoxibum; KEGG C07590; MetaCyc CPD-25086
Phenacetin (cpd04756): formula C10H13NO2, charge 0, mass 179.0; SMILES CCOc1ccc(NC(C)=O)cc1; InChIKey CPJSUEIXXCENMM-UHFFFAOYSA-N; synonyms Acetophenetidin; KEGG C07591; MetaCyc CPD-15515; reaction: O2 + Phenacetin + Reduced flavin <=> H2O + H+ + Acetaldehyde + Acetaminophen + Flavin (rxn47801)
HLo7 (cpd04760): formula C15H15I2N5O4, charge -2, mass 331.0; SMILES N=C([O-])c1cc[n+](COCN2C=CC(=C=NO)C=C2C=NO)cc1.[I-].[I-]; InChIKey BKHLTJHVJRPHDX-UHFFFAOYSA-L; KEGG C07596
Succimer (cpd04762): formula C4H4O4S2, charge -2, mass 180.0; SMILES O=C([O-])[C@@H](S)[C@@H](S)C(=O)[O-]; InChIKey ACTRVOBWPAIOHC-XIXRPRMCSA-L; synonyms meso-2,3-Dimercaptosuccinic acid; KEGG C07598
Oxypurinol (cpd04763): formula C5H4N4O2, charge 0, mass 152.0; SMILES O=c1[nH]c(=O)c2c[nH]nc2[nH]1; InChIKey HXNFUBHNUDHIGC-UHFFFAOYSA-N; synonyms Alloxanthine; Oxipurinol; KEGG C07599
Ginkgolide B (cpd04766): formula C20H24O10, charge 0, mass 424.0; SMILES C[C@@H]1C(=O)O[C@H]2[C@H](O)C34[C@H]5C[C@@H](C(C)(C)C)C36[C@@H](OC(=O)[C@H]6O)O[C@@]4(C(=O)O5)[C@@]12O; InChIKey SQOJOAFXDQDRGF-DWAMOYEXSA-N; KEGG C07602
BN 52022 (cpd04767): formula C20H24O11, charge 0, mass 440.0; SMILES C[C@@H]1C(=O)O[C@H]2[C@H](O)C34[C@@H]5OC(=O)[C@]3(O[C@@H]3OC(=O)[C@@H](O)C34[C@H](C(C)(C)C)[C@H]5O)[C@@]12O; InChIKey AMOGMTLMADGEOQ-QPUHKMFJSA-N; synonyms Ginkgolide C; KEGG C07603
BN 52024 (cpd04768): formula C20H24O10, charge 0, mass 424.0; SMILES C[C@@H]1C(=O)O[C@H]2CC34[C@@H]5OC(=O)[C@]3(O[C@@H]3OC(=O)[C@@H](O)C34[C@H](C(C)(C)C)[C@H]5O)[C@]21O; InChIKey LMEHVEUFNRJAAV-BLQYPMKASA-N; synonyms Ginkgolide J; KEGG C07604
Bilobalide (cpd04769): formula C15H18O8, charge 0, mass 326.0; SMILES CC(C)(C)[C@]1(O)C[C@@H]2OC(=O)C[C@@]23C(=O)O[C@@H]2OC(=O)[C@@H](O)C213; InChIKey MOLPUWBMSBJXER-NLKXMEJXSA-N; KEGG C07605
Gonadorelin (cpd04771): formula C55H77N17O13, charge 2, mass 1182.0; SMILES CC(C)CC(NC(=O)CNC(=O)C(Cc1ccc(O)cc1)NC(=O)C(CO)NC(=O)C(Cc1c[nH]c2ccccc12)NC(=O)C(Cc1c[nH]c[nH+]1)NC(=O)C1CCC(=O)N1)C(=O)NC(CCCNC(N)=[NH2+])C(=O)N1CCCC1C(=O)NCC(N)=O; InChIKey XLXSAKCOAKORKW-UHFFFAOYSA-P; synonyms GnRH-I; Gonadoliberin I; Gonadoliberin-1; Gonadotropin-releasing hormone I; KEGG C07607, C16083
Hyperforin (cpd04772): formula C35H51O4, charge -1, mass 535.0; SMILES CC(C)=CCC[C@]1(C)[C@@H](CC=C(C)C)C[C@]2(CC=C(C)C)C(=O)C(CC=C(C)C)=C([O-])[C@@]1(C(=O)C(C)C)C2=O; InChIKey IWBJJCOKGLUQIZ-HQKKAZOISA-M; KEGG C07608; MetaCyc CPD-9635; reaction: DMAPP + Geranyldiphosphate + deoxycohumulone <=> 2 PPi + H+ + Hyperforin (rxn25382)
Parthenolide (cpd04773): formula C15H20O3, charge 0, mass 248.0; SMILES C=C1C(=O)O[C@H]2[C@H]1CC/C(C)=C/CC[C@@]1(C)O[C@@H]21; InChIKey KTEXNACQROZXEV-SLXBATTESA-N; KEGG C07609
Silybin (cpd04774): formula C25H22O10, charge 0, mass 482.0; SMILES COc1cc(C2Oc3cc(C4Oc5cc(O)cc(O)c5C(=O)C4O)ccc3OC2CO)ccc1O; InChIKey SEBFKMXJBCUCAI-UHFFFAOYSA-N; synonyms Silibinin; Silymarin; KEGG C07610
Kavapyrone (cpd04775): formula C14H16O3, charge 0, mass 232.0; SMILES COC1=CC(=O)OC(/C=C/C2=CCCC=C2)C1; InChIKey OMNGEVNATYFZGG-BQYQJAHWSA-N; KEGG C07611
Leuprolide (cpd04776): formula C59H85N16O12, charge 1, mass 1209.0; SMILES CCNC(=O)C1CCCN1C(=O)C(CCCNC(N)=[NH2+])NC(=O)C(CC(C)C)NC(=O)C(CC(C)C)NC(=O)C(Cc1ccc(O)cc1)NC(=O)C(CO)NC(=O)C(Cc1c[nH]c2ccccc12)NC(=O)C(Cc1cnc[nH]1)NC(=O)C1CCC(=O)N1; InChIKey GFIJNRVAKGFPGQ-UHFFFAOYSA-O; synonyms Leuprorelin; KEGG C07612
Nafarelin (cpd04777): formula C66H85N17O13, charge 2, mass 1322.0; SMILES CC(C)CC(NC(=O)C(Cc1ccc2ccccc2c1)NC(=O)C(Cc1ccc(O)cc1)NC(=O)C(CO)NC(=O)C(Cc1c[nH]c2ccccc12)NC(=O)C(Cc1c[nH]c[nH+]1)NC(=O)C1CCC(=O)N1)C(=O)NC(CCCNC(N)=[NH2+])C(=O)N1CCCC1C(=O)NCC(N)=O; InChIKey RWHUEXWOYVBUCI-UHFFFAOYSA-P; KEGG C07613
Carbimazole (cpd04778): formula C7H10N2O2S, charge 0, mass 186.0; SMILES CCOC(=O)n1ccn(C)c1=S; InChIKey CFOYWRHIYXMDOT-UHFFFAOYSA-N; KEGG C07615
Amphenone B (cpd04779): formula C16H18N2O, charge 0, mass 254.0; SMILES CC(=O)C(C)(c1ccc(N)cc1)c1ccc(N)cc1; InChIKey MKBVGNJXUNEBAL-UHFFFAOYSA-N; KEGG C07616
Aminoglutethimide (cpd04780): formula C13H16N2O2, charge 0, mass 232.0; SMILES CCC1(c2ccc(N)cc2)CCC(=O)NC1=O; InChIKey ROBVIMPUHSLWNV-UHFFFAOYSA-N; KEGG C07617; MetaCyc CPD-10532
Mestranol (cpd04781): formula C21H26O2, charge 0, mass 310.0; SMILES C#C[C@]1(O)CC[C@H]2[C@@H]3CCc4cc(OC)ccc4[C@H]3CC[C@@]21C; InChIKey IMSSROKUHAOUJS-MJCUULBUSA-N; synonyms 17-ethynyl-3-methoxyestra-1(10),2,4-trien-17beta-ol; 3-methoxy-17alpha-ethynylestradio; enovid; norinyl; ortho-Novum; KEGG C07618; MetaCyc CPD-24343
Quinestrol (cpd04782): formula C25H32O2, charge 0, mass 364.0; SMILES C#C[C@]1(O)CC[C@H]2[C@@H]3CCc4cc(OC5CCCC5)ccc4[C@H]3CC[C@@]21C; InChIKey PWZUUYSISTUNDW-VAFBSOEGSA-N; synonyms 3-(cyclopentyloxy)-17beta-ethynylestra-1,3,5(10)-trien-17-ol; EECPE; eston; estrovis; ethinylestradiol cyclopentyl ether; quinestrolum; KEGG C07619; MetaCyc CPD-24342
Diethylstilbestrol (cpd04783): formula C18H20O2, charge 0, mass 268.0; SMILES CC/C(=C(/CC)c1ccc(O)cc1)c1ccc(O)cc1; InChIKey RGLYKWWBQGJZGM-ISLYRVAYSA-N; synonyms DES; KEGG C07620
Methallenestril (cpd04784): formula C18H21O3, charge -1, mass 285.0; SMILES CCC(c1ccc2cc(OC)ccc2c1)C(C)(C)C(=O)[O-]; InChIKey KHLJKRBMZVNZOC-UHFFFAOYSA-M; KEGG C07621